alginate biosynthesis I (algal) (MetaCyc pathway; reactions matched in BKMS-react)

- GDP-mannose 6-dehydrogenase (EC 1.1.1.132): GDP-D-mannose + 2 NAD+ + H2O = GDP-D-mannuronate + 2 NADH + 2 H+
   note: natural substrates
   ids: KEGG R00880; MetaCyc GDP-MANNOSE-6-DEHYDROGENASE-RXN; BRENDA BR29199
- mannuronan 5-epimerase (EC 5.1.3.37): (beta-D-Mannuronate)n <=> (Alginate)n
   note: natural substrates
   ids: KEGG R08693; MetaCyc RXN-9839
- mannuronan synthase (EC 2.4.1.33): GDP-alpha-D-mannuronate = mannuronan + GDP + H+
   note: natural substrates
   ids: MetaCyc ALGINATE-SYNTHASE-RXN
Gene names in square brackets are Swiss-Prot proteins with that EC number.